Pathway figure: Representation of Yap regulation by P2y2 signaling
Paper: Upstream regulation of the Hippo-Yap pathway in cardiomyocyte regeneration. Michael A. Flinn, et al. Semin Cell Dev Biol. ;100:11-19. PMC7263368, F5
Possible Homo sapiens genes, matched automatically to the figure's text: STK3, LATS1, LATS2

Caption: Representation of Yap regulation by P2y2 signaling. A) The absence of P2y2 signaling enables robust phosphorylation of Yap by the core kinase cascade. B) ATP/UTP are ligands for the P2y2 receptor, and when activated inhibits Skt3/4 and Lats1/2 kinase activity. Inhibited core kinase activity results in less Yap phosphorylation and therefore increased Yap translocation to the nucleus.
